Reaction: S 3 hydroxy 7Z hexadecenyl CoA + NAD(+) = 3 oxo 7Z hexadecenyl CoA + NADH
Not balanced or not checked.
Compounds:
- S 3 hydroxy 7Z hexadecenyl CoA (MNXM1091801; biggM:3hhdd7coa)
- NAD(+) (MNXM8; chebi:57540), C21H26N7O14P2, charge -1, SMILES NC(=O)C1=CC=C[N+]([C@@H]2O[C@H](COP(=O)([O-])OP(=O)([O-])OC[C@H]3O[C@@H](N4C=NC5=C4N=CN=C5N)[C@H](O)[C@@H]3O)[C@@H](O)[C@H]2O)=C1
- 3 oxo 7Z hexadecenyl CoA (MNXM1091890; biggM:3ohdd7coa)
- NADH (MNXM10; chebi:57945), C21H27N7O14P2, charge -2, SMILES NC(=O)C1=CN([C@@H]2O[C@H](COP(=O)([O-])OP(=O)([O-])OC[C@H]3O[C@@H](N4C=NC5=C4N=CN=C5N)[C@H](O)[C@@H]3O)[C@@H](O)[C@H]2O)C=CC1

The same reaction in each source database:
- BiGG: H+ + Nicotinamide adenine dinucleotide - reduced + 3 oxo  7Z  hexadecenyl CoA = Nicotinamide adenine dinucleotide + S  3 hydroxy  7Z  hexadecenyl CoA

Names: 3 hydroxyacyl CoA dehydrogenase 3 oxo 7Z hexadecenyl CoA

Source identifiers: BiGG HACD25i
MetaNetX MNXR158019
